Organism: Arabidopsis thaliana
Assembly: Heterotetramer

Components:
jasmonates (CHEBI:24937), 1 copy
zinc(2+) (CHEBI:29105), 3 copies
COI1 (Coronatine-insensitive protein 1, UniProt O04197), 1 copy
CUL1 (Cullin-1, UniProt Q94AH6), 1 copy
ASK4 (SKP1-like protein 4, UniProt Q9LNT9), 1 copy
RBX1B (RING-box protein 1b, UniProt Q9M2B0), 1 copy

EC: 2.3.2.27
Evidence: biological system reconstruction evidence based on inference from background scientific knowledge used in manual assertion (ECO:0005547)
References: PMID 21554755, PMID 20927106

Complex: SCF(COI1) ubiquitin ligase complex, variant CUL1-RBX1B-ASK4
Complex Portal accession: CPX-1452
Also called: Cullin-Really Interesting New Gene E3 Ligase 1; Cullin-RING E3 ubiquitin ligase 1; SCF-COI1 ubiquitin-ligase complex; CRL1 complex; Cullin-RING Ligase 1 complex; Cullin-RING ubiquitin Ligase 1 complex

SCF(COI1) is a member of the SCF (Skp1-Cullin-F-box) E3 ubiquitin ligase family, which catalyse the last step of ubiquitination cascade, promoting transfer of ubiquitin from an E2 enzyme to form a covalent bond with a substrate lysine. It perceives jasmonate signal and degrades Jasmonate ZIM Domain (JAZ) proteins, which repress the transcription factor MYC2 (Q39204) that binds to cis-acting elements of jasmonate response genes.

Properties: CUL1 is rigid and elongated and functions as a scaffold in the complex. ASK4 binds to the N-terminal Cullin repeat region 1 of CUL1 (CR1) and acts as an adapter recruiting the F-box protein COI1 which binds jasmonate and the substrate JAZ proteins. RBX1B binds to the C-terminal cullin-homology domain of CUL1 (CH) and recruits the E2 enzyme. N-terminal tri-helical F-box motif of COI1 binds to ASK4 via its C-terminal horseshoe-shaped solenoid domain formed by 18 tandem leucine-rich repeats (LRR). The top surface of the COI1 LRR domain has three long intra-repeat loops (loop-2, loop-12 and loop-14) that are involved in hormone and polypeptide substrate binding. The short Glu200-Val220 sequence of JAZ family protein TIFY10A (Q9LMA8) functions as the JAZ1 degron. Inositol pentakisphosphate functions as a cofactor of COI1 and potentiates jasmonate perception by the complex.

Gene Ontology: SCF ubiquitin ligase complex (GO:0019005); jasmonic acid mediated signaling pathway (GO:0009867); response to jasmonic acid (GO:0009753)